Reaction: 2 S-adenosyl-L-homocysteine (MNXM1102167) + N(omega),N'(omega)-dimethyl-L-argininyl residue (MNXM63044) = 2 S-adenosyl-L-methionine (MNXM1363767) + Protein-L-arginine (MNXM146517)
Not balanced or not checked.
Compounds:
- S-adenosyl-L-homocysteine (MNXM1102167; chebi:57856), C14H20N6O5S, charge 0, SMILES NC1=NC=NC2=C1N=CN2[C@@H]1O[C@H](CSCC[C@H]([NH3+])C(=O)[O-])[C@@H](O)[C@H]1O
- N(omega),N'(omega)-dimethyl-L-argininyl residue (MNXM63044; chebi:61916), C8H16N4O*2, charge 0, SMILES [*]N[C@@H](CCCN/C(=N\C)NC)C([*])=O
- S-adenosyl-L-methionine (MNXM1363767; chebi:59789), C15H23N6O5S, charge 1, SMILES C[S+](CC[C@H]([NH3+])C(=O)[O-])C[C@H]1O[C@@H](N2C=NC3=C2N=CN=C3N)[C@H](O)[C@@H]1O
- Protein-L-arginine (MNXM146517; keggC:C00613), C7H13N5O2*2, charge 0, SMILES [*]NC(=O)[C@H](CCCNC(=N)N)NC([*])=O

The same reaction in each source database:
- MetaCyc: 2 S-adenosyl-L-methionine + a [protein]-L-arginine => 2 S-adenosyl-L-homocysteine + a [protein]-Nomega,N'omega-dimethyl-L-arginine + 2 H+

Names: type II protein arginine methyltransferase
EC numbers: 2.1.1.320 (type II protein arginine methyltransferase)
Source identifiers: MetaCyc RXN-17120
MetaNetX MNXR120671
